Organism: Halobacterium salinarum (strain ATCC 29341 / DSM 671 / R1)

Sub-pathway: heme O from protoheme
Step 1 of 1: Protoheme IX farnesyltransferase, gene ctaB (OE_1989F), UniProt B0R3W4, EC 2.5.1.141
  heme b + (2E,6E)-farnesyl diphosphate + H2O = Fe(II)-heme o + diphosphate [RHEA:28070]
  Location: Cell membrane; Multi-pass membrane protein
  Function: Converts heme B (protoheme IX) to heme O by substitution of the vinyl group on carbon 2 of heme B porphyrin ring with a hydroxyethyl farnesyl side group.

Pathway: heme O biosynthesis (porphyrin-containing compound metabolism) in Halobacterium salinarum (strain ATCC 29341 / DSM 671 / R1).
